RAPGEF2: pathway-derived functional interactions
Reactome functional interaction network. Organism: Homo sapiens.

RAPGEF2 acts on [catalysis] HRAS, KRAS, NRAS.
RAPGEF2 is acted on by [expression control] EP300.